Rec114 (MGI:MGI:1920923)
GO-CAM causal activity model. Organism: Mus musculus.

Annotated activities:
- Rec114 has no recorded biological process [no data found: GO_REF:0000015]
- Rec114 has protein binding; input Mei4 [physical interaction: PMID 20551173]
Other statements:
- Rec114 has no recorded location [no data found: GO_REF:0000015]